MNXR132118: trans-cinnamate 4-monooxygenase

Reaction: 3-coumaric acid (MNXM1107994) + H(+) (MNXM1) + O2 (MNXM735438) + NADPH (MNXM738702) = caffeic acid (MNXM1370996) + NADP(+) (MNXM5) + H2O (WATER)
Mass and charge balanced.
Compounds:
- 3-coumaric acid (MNXM1107994; chebi:47925), C9H8O3, charge 0, SMILES O=C(O)C=CC1=CC=CC(O)=C1
- H(+) (MNXM1; mnx:PROTON), H, charge 1, SMILES [H+]
- O2 (MNXM735438; chebi:15379), O2, charge 0, SMILES O=O
- NADPH (MNXM738702; chebi:57783), C21H26N7O17P3, charge -4, SMILES NC(=O)C1=CN([C@@H]2O[C@H](COP(=O)([O-])OP(=O)([O-])OC[C@H]3O[C@@H](N4C=NC5=C4N=CN=C5N)[C@H](OP(=O)([O-])[O-])[C@@H]3O)[C@@H](O)[C@H]2O)C=CC1
- caffeic acid (MNXM1370996; chebi:36281), C9H8O4, charge 0, SMILES O=C(O)C=CC1=CC(O)=C(O)C=C1
- NADP(+) (MNXM5; chebi:58349), C21H25N7O17P3, charge -3, SMILES NC(=O)C1=CC=C[N+]([C@@H]2O[C@H](COP(=O)([O-])OP(=O)([O-])OC[C@H]3O[C@@H](N4C=NC5=C4N=CN=C5N)[C@H](OP(=O)([O-])[O-])[C@@H]3O)[C@@H](O)[C@H]2O)=C1
- H2O (WATER; mnx:WATER), H2O, charge 0, SMILES [H]O[H]
EC numbers: 1.14.14.91 (trans-cinnamate 4-monooxygenase)

The same reaction in each source database:
- SABIO-RK 13540: H+ + NADPH + O2 + 3-Hydroxycinnamate = H2O + NADP+ + Caffeate
